Organism: Pseudomonas aeruginosa PAO1
Source: PAMDB

Proteins:
Phosphoribosylaminoimidazole-succinocarboxamide synthase (purC, PA1013); Adenylosuccinate lyase (purB, PA2629); Bifunctional purine biosynthesis protein purH (purH, PA4854)

Metabolites:
Hydrogen ion; ADP; ATP; Water; phosphate; Hydrogen carbonate; fumarate; L-aspartate; IMP; 5-amino-1-(5-phospho-D-ribosyl)imidazole-4-carboxamide; 5-amino-1-(5-phospho-β-D-ribosyl)imidazole; 5-amino-1-(5-phospho-D-ribosyl)imidazole-4-carboxylate; N5-carboxyaminoimidazole ribonucleotide; 5-formamido-1-(5-phospho-D-ribosyl)-imidazole-4-carboxamide; 5'-phosphoribosyl-4-(N-succinocarboxamide)-5-aminoimidazole

Pathway: inosine-5'-phosphate biosynthesis I (PWY-6123)